UDP-N-acetyl-alpha-D-glucosamine biosynthesis in Shewanella denitrificans (strain OS217 / ATCC BAA-1090 / DSM 15013)

Class: Nucleotide-sugar biosynthesis

Sub-pathway: N-acetyl-alpha-D-glucosamine 1-phosphate from alpha-D-glucosamine 6-phosphate (route II)
Step 2 of 2: Bifunctional protein GlmU, gene glmU (Sden_3748), UniProt Q12HQ5, EC 2.7.7.23, 2.3.1.157
  alpha-D-glucosamine 1-phosphate + acetyl-CoA = N-acetyl-alpha-D-glucosamine 1-phosphate + CoA + H(+) [RHEA:13725]
  N-acetyl-alpha-D-glucosamine 1-phosphate + UTP + H(+) = UDP-N-acetyl-alpha-D-glucosamine + diphosphate [RHEA:13509]
  Cofactors: Mg(2+)
  Location: Cytoplasm
  Function: Catalyzes the last two sequential reactions in the de novo biosynthetic pathway for UDP-N-acetylglucosamine (UDP-GlcNAc). The C-terminal domain catalyzes the transfer of acetyl group from acetyl coenzyme A to glucosamine-1-phosphate (GlcN-1-P) to produce N-acetylglucosamine-1-phosphate (GlcNAc-1-P), which is converted into UDP-GlcNAc by the transfer of uridine 5-monophosphate (from uridine 5-triphosphate), a reaction catalyzed by the N-terminal domain.
  Evidence for the pathway: by sequence model

Sub-pathway: UDP-N-acetyl-alpha-D-glucosamine from N-acetyl-alpha-D-glucosamine 1-phosphate
Step 1 of 1: Bifunctional protein GlmU, gene glmU (Sden_3748), UniProt Q12HQ5, EC 2.7.7.23, 2.3.1.157
  alpha-D-glucosamine 1-phosphate + acetyl-CoA = N-acetyl-alpha-D-glucosamine 1-phosphate + CoA + H(+) [RHEA:13725]
  N-acetyl-alpha-D-glucosamine 1-phosphate + UTP + H(+) = UDP-N-acetyl-alpha-D-glucosamine + diphosphate [RHEA:13509]
  Cofactors: Mg(2+)
  Location: Cytoplasm
  Evidence for the pathway: by sequence model
